Organism: Pseudomonas sp.
Category: Physiological

## Summary
The chemotaxis operon is crucial for the bacterium's ability to sense and respond to environmental signals, which is vital for its motility and pathogenicity. This operon consists of cheW2, orf566, cheA1, cheB2, orf569 and cheY2 genes and is located about 400kb from the flaB operon. cheW2 encodes a coupling protein that is involved in chemotaxis, facilitating interactions between sensory proteins and response regulators. The functions of orf566 and orf569 genes are not well defined but has been found to be an open reading frame. cheA1 encodes a histidine kinase that acts as a sensor in the chemotaxis signaling pathway, initiating the response to environmental signals. cheB2 encodes a methylesterase involved in modification of sensory proteins. cheY2 encodes a response regulator that interacts with the flagellar motor to influence the direction of movement based on the chemotactic signals.

## Proteins
DNA-directed RNA polymerase subunit beta'; DNA-directed RNA polymerase subunit alpha; DNA-directed RNA polymerase subunit omega; DNA-directed RNA polymerase subunit beta; Histidine kinase; Glutaminase; RpoA

## Genes in the diagram
cheW2, cheA1, cheB2, cheY2

## Compounds and other labels in the diagram
Promoter; Protein

Pathway: Chemotaxis operon activation (PW292651)